Automatic matches of the figure's words to Homo sapiens gene names (unchecked): ACE2, TMPRSS2, DROSHA

Caption: Probable SARS-CoV-2 escape strategies through miRNAs. SARS-CoV-2 can escape the immune response through strategies: 1—inhibition of the host miRNAs by sponge forming and degradation, 2—mutation in viral genome binding sites of the host miRNAs, 3—antagonizing the host miRNA biogenesis pathway, 4—altering the host miRNA network activity, 5—encoding cytokines and TMPRSS2 genes, 6—increasing miRNA binding sites, silent viral replication, and avoiding the immune system, 7—competition between RNA-binding proteins (RBP) and miRNAs, 8—mirroring the host miRNAs, and 9—targeting RNA-directed miRNA degradation (TDMD). Abbreviations: ACE2: angiotensin-converting enzyme; TMPRSS2: transmembrane protease serine 2; AGO: argonaute; Dicer; RBP: RNA-binding protein; RISC: RNA-induced silencing complex.
Paper: miRNAs: The Key Regulator of COVID-19 Disease. Leyla Tahrani Hardin, et al. Int J Cell Biol. 2022;2022:1645366. PMC9637033, F2
Pathway figure: miRNAs: The Key Regulator of COVID-19 Disease
